Enzyme: CCNE1
Organism: Homo sapiens
Modification: phosphorylation
Protein name: G1/S-specific cyclin-E1

Substrates and sites (the sources may list a subunit or partner of the modifying enzyme):
1. CABLES1: Ser48 [HPRD, KEA; PMID 11733001, 18691976]; Ser273 [SIGNOR; PMID 11733001]; Ser313 [HPRD, PhosphoSite]
2. LIN9: Thr96 [SIGNOR; PMID 24475316]